Pathway figure: Molecular mechanisms governing ferroptosis
Paper: Phytoconstituents-mediated Targeting of Ferroptosis for the Treatment of Cardiovascular Disease. Parul Gupta, et al. Curr Cardiol Rev. 2025 Jun 24;22(1). PMC12951063, F1
Candidate Homo sapiens genes, from OCR of the figure and alias matching: TFRC, ADA, ACSL4, GPX4, LPCAT3

Caption: Molecular mechanisms governing ferroptosis. Lipid peroxidation, iron metabolism, and the GSH/GPX4 pathway are the three primary metabolic routes. The suppression of system Xc and depletion of GSH, or inhibition of GPX4, causes cell death and starts ferroptosis. The process of ferroptosis is controlled by lipid ROS. One crucial factor is found to be the peroxidation of PUFAs. Ferroptosis is caused by an excess of iron. Furthermore, the FSP1-CoQ10-NAD(P)H route, with its own mechanistic characteristics, participates in ferroptosis, according to recent studies. Abbreviations: AA, arachidonic acid; AdA, adrenoyl; ACSL4, Acyl-CoA synthetase long-chain family member 4; FSP1, ferroptosis suppressor protein 1; FPN1, ferroportin 1; GPX4, glutathione peroxidase 4; GSH, glutathione; DMT1, divalent metal transporter 1; LPCAT3, lysophosphatidylcholine acyltransferase 3; GSSG, oxidized glutathione; LOXs, lipoxygenases; GR, glutathione reductase; NCOA4, nuclear receptor coactivator 4; Tf, transferrin; PL, phospholipids
